Apo-Rhodopsin-Rh1 (cpd22382) in ModelSEED biochemistry

formula C6H14N2O2R2, charge 2; SMILES *[NH2+][C@@H](CCCC[NH3+])C(=O)O*

Synonyms: an apo-rhodopsin Rh1

MetaCyc Apo-Rhodopsin-Rh1

Formed in:
- Metarhodopsins-II + Retinoid-binding-proteins <=> All-trans-3-hydroxyretinal-RBPs + Apo-Rhodopsin-Rh1 (rxn23622)
- H2O + H+ + Metarhodopsin-Rh1 + Retinoid-binding-proteins <=> All-trans-3-hydroxyretinal-RBPs + Apo-Rhodopsin-Rh1 (rxn46734)
Consumed in:
- 11-cis-3-hydroxyretinal-RBPs + Apo-Rhodopsin-Rh1 <=> H2O + H+ + Retinoid-binding-proteins + Rhodopsin-Rh1 (rxn42276)